# zinc finger and BTB domain-containing protein 20
KEGG ortholog K10501
Symbol: ZBTB20, HOF, DPZF

Diseases
  Primrose syndrome (H02249)

Functional classification
  KEGG Orthology (KO) > Brite Hierarchies > Protein families: genetic information processing > Transcription factors
  KEGG Orthology (KO) > Brite Hierarchies > Protein families: genetic information processing > Ubiquitin system
  Transcription factors > Eukaryotic type > Zinc finger > Cys2His2 BTB-ZF factors
  Ubiquitin system > Ubiquitin ligases (E3) > Multi subunit type E3 > Cul3 complex > Adoptor and target recognizing subunit (BTB)

Genes in model organisms
  Homo sapiens (human): ZBTB20
  Mus musculus (house mouse): Zbtb20
  Rattus norvegicus (rat): Zbtb20
  Danio rerio (zebrafish): zbtb20

References
  Zhang W et al. Identification and characterization of DPZF, a novel human BTB/POZ zinc finger protein sharing homology to BCL-6. Biochem Biophys Res Commun 282:1067-73 (2001) doi:10.1006/bbrc.2001.4689
